[Dinitrogen reductase] (cpd12292) in ModelSEED biochemistry

formula C7H14N5O2R2, charge 1, mass 202.0; SMILES *NC(=O)[C@H](CCC[NH+]=C(N)N)NC(*)=O

KEGG C03315

Formed in:
- H2O + ADP-D-ribosyl-[dinitrogen reductase] <=> ADP-D-ribose + [Dinitrogen reductase] (rxn06381, EC 3.2.2.24)
- H2O + ADP-D-ribosyl-[dinitrogen reductase] <=> ADPribose + [Dinitrogen reductase] (rxn14034, EC 3.2.2.24)
Consumed in:
- NAD + [Dinitrogen reductase] <=> H+ + Nicotinamide + ADP-D-ribosyl-[dinitrogen reductase] (rxn06382, EC 2.4.2.37)